2-aminoethylphosphonate degradation III

Organisms with evidence: uncultured bacterium HF130_AEPn_1, Gimesia maris DSM 8797
Source: MetaCyc
The source copy stores no step order; order and directions below are inferred from shared metabolites.

Identifier: PWY-7447
Pathway class: 2-Aminoethylphosphonate Degradation
Expected taxonomic range: Bacteria

Steps:
1. (2-aminoethyl)phosphonate + oxygen + 2-oxoglutarate => (R)-(2-amino-1-hydroxyethyl)phosphonate + succinate + CO2 (EC 1.14.11.46; RXN-15311)
   enzyme: 2-aminoethylphosphonate dioxygenase [uncultured bacterium HF130_AEPn_1], encoded by phnY (ALOHA_HF130_AEPn_1_05c); cofactors: Fe2+
2. (R)-(2-amino-1-hydroxyethyl)phosphonate + oxygen => glycine + phosphate + 2 H+ (EC 1.13.11.78; RXN-15310)
   enzyme: 2-amino-1-hydroxyethylphosphonate dioxygenase [uncultured bacterium HF130_AEPn_1], encoded by phnZ (ALOHA_HF130_AEPn_1_06c); cofactors: Fe2+
   enzyme: (R)-(2-amino-1-hydroxyethyl)phosphonate dioxygenase [Gimesia maris DSM 8797], encoded by phnZ1 (A6C848); cofactors: Fe2+; activated by L-ascorbate

Genes (3): phnY, phnZ, phnZ1
